DAPK3: innate immunity interactions
Curated in InnateDB. Organism: Homo sapiens.

- DAPK3 interacts with RAD21 (physical association). two hybrid, PMID 22145905; affinity chromatography technology, PMID 22145905
- DAPK3 physically interacts with STAT3 (physical interaction). coimmunoprecipitation, B-lymphoblastoid cell line, PMID 16219639